A biochemical reaction

Equation:
(+)-cis-Isopulegone <=> Pulegone

Compounds:
  Pulegone (C09893, C10H16O)
  (+)-cis-Isopulegone (C11951, C10H16O)

Substrate-product pairs:
  Pulegone / (+)-cis-Isopulegone (RC00996)

Pathways:
  Monoterpenoid biosynthesis (map00902)
  Biosynthesis of secondary metabolites (map01110)

Name of this reaction: (+)-cis-isopulegone isomerase
KEGG reaction R06418

Comment:
  unclear reaction
